Left side:
- N(6)-[(2S,3R)-2-amino-8-carboxyoctan-3-yl]-L-lysyl-[protein]: GENERIC:16405; reactive part N(6)-[(2S,3R)-2-amino-8-carboxyoctan-3-yl]-L-lysine residue (CHEBI:149472)
- CO2 [carbon dioxide]: CHEBI:16526; formula CO2, charge 0; SMILES O=C=O
- NADP(+) [NADP(3−)]: CHEBI:58349; formula C21H25N7O17P3, charge -3; SMILES NC(=O)c1ccc[n+]([C@@H]2O[C@H](COP(=O)([O-])OP(=O)([O-])OC[C@H]3O[C@@H](n4cnc5c(N)ncnc54)[C@H](OP(=O)([O-])[O-])[C@@H]3O)[C@@H](O)[C@H]2O)c1
- H2O [water]: CHEBI:15377; formula H2O, charge 0; SMILES O
Right side:
- (7R,8S)-8-amino-7-(carboxyamino)nonanoate [(7R,8S)-8-ammonio-7-(carboxylatoamino)nonanoate]: CHEBI:149470; formula C10H19N2O4, charge -1; SMILES C[C@H]([NH3+])[C@@H](CCCCCC(=O)[O-])NC(=O)[O-]
- (S)-2-amino-6-oxohexanoyl-[protein]: GENERIC:12448; reactive part (S)-2-amino-6-oxohexanoate residue (CHEBI:131803)
- NADPH [NADPH(4−)]: CHEBI:57783; formula C21H26N7O17P3, charge -4; SMILES NC(=O)C1=CN([C@@H]2O[C@H](COP(=O)([O-])OP(=O)([O-])OC[C@H]3O[C@@H](n4cnc5c(N)ncnc54)[C@H](OP(=O)([O-])[O-])[C@@H]3O)[C@@H](O)[C@H]2O)C=CC1
- 3 x H(+) [hydron]: CHEBI:15378; formula H, charge 1; SMILES [H+]
Reaction SMILES (left to right): *N[C@@H](CCCC[NH2+][C@H](CCCCCC(=O)[O-])[C@H](C)[NH3+])C(*)=O.O=C=O.NC(=O)C1=CC=C[N+]([C@@H]2O[C@H](COP(=O)([O-])OP(=O)([O-])OC[C@H]3O[C@@H](N4C=NC5=C4N=CN=C5N)[C@H](OP(=O)([O-])[O-])[C@@H]3O)[C@@H](O)[C@H]2O)=C1.[H]O[H]>>C[C@H]([NH3+])[C@@H](CCCCCC(=O)[O-])NC(=O)[O-].*N[C@@H](CCCC([H])=O)C(*)=O.NC(=O)C1=CN([C@@H]2O[C@H](COP(=O)([O-])OP(=O)([O-])OC[C@H]3O[C@@H](N4C=NC5=C4N=CN=C5N)[C@H](OP(=O)([O-])[O-])[C@@H]3O)[C@@H](O)[C@H]2O)C=CC1.[H+].[H+].[H+]
Status: approved, chemically balanced.

Enzymes curated in Swiss-Prot (2 proteins, 2 organisms):
- Haloferax mediterranei (strain ATCC 33500 / DSM 1411 / JCM 8866 / NBRC 14739 / NCIMB 2177 / R-4) (Halobacterium mediterranei): bioU, (S)-8-amino-7-oxononanoate synthase BioU (I3R9K3; physiological direction left-to-right; curator inference; PMID:32042199)
- Synechocystis sp. (strain ATCC 27184 / PCC 6803 / Kazusa): bioU, (S)-8-amino-7-oxononanoate synthase BioU (Q55650; physiological direction left-to-right; curator inference; PMID:32042199)

Literature: PMID:32042199

These participants make up RHEA:63668: N(6)-[(2S,3R)-2-amino-8-carboxyoctan-3-yl]-L-lysyl-[protein] + CO2 + NADP(+) + H2O = (7R,8S)-8-amino-7-(carboxyamino)nonanoate + (S)-2-amino-6-oxohexanoyl-[protein] + NADPH + 3 H(+)
Cross-references: MetaCyc RXN-21309
Comment: RHEA:63668 part of RHEA:63660
